Organism: Arabidopsis thaliana

Ligands in cell-cell communication lists:
- AGAL1 (Alpha-galactosidase 1): listed by PlantPhoneDB; from STRING
- AGAL2 (Alpha-galactosidase 2): listed by PlantPhoneDB; from STRING
- AT3G56310: listed by PlantPhoneDB; from STRING
- AT4G04460: listed by PlantPhoneDB; from STRING
- AtCDC48B: listed by PlantPhoneDB; from STRING
- AtCDC48C: listed by PlantPhoneDB; from STRING
- BGAL17 (Beta-galactosidase 17): listed by PlantPhoneDB; from STRING
- CDC48C (Cell division control protein 48 homolog C): listed by PlantPhoneDB; from STRING; from IntAct; from interactome2.0
- GGH1 (Gamma-glutamyl hydrolase 1): listed by PlantPhoneDB; from STRING
- GGH2 (Gamma-glutamyl hydrolase 2): listed by PlantPhoneDB; from STRING
- GGH3 (Probable gamma-glutamyl hydrolase 3): listed by PlantPhoneDB; from STRING
- MC9: listed by PlantPhoneDB; from BIOGRID
- PDIL1-4 (Protein disulfide isomerase-like 1-4): listed by PlantPhoneDB; from plant.MAP
- SERPIN1: listed by PlantPhoneDB; from STRING

Receptor: CDC48